Organism: not recorded

Reactions catalysed:
4,6-Dideoxy-4-oxo-dTDP-D-glucose <=> dTDP-4-dehydro-β-L-rhamnose

Enzyme or complex: Putative dTDP-4-dehydrorhamnose 3,5-epimerase (strM, UniProt B1W374)